MNXR199552: glucoside 3-dehydrogenase (cytochrome c)

Reaction: alpha,alpha-trehalose + 2 an oxidized c-type cytochrome = 2 H(+) + 3-dehydro-alpha,alpha-trehalose + 2 a reduced c-type cytochrome
Mass and charge balanced.
Compounds:
- alpha,alpha-trehalose (MNXM1364185; chebi:16551), C12H22O11, charge 0, SMILES OC[C@H]1O[C@H](O[C@H]2O[C@H](CO)[C@@H](O)[C@H](O)[C@H]2O)[C@H](O)[C@@H](O)[C@@H]1O
- an oxidized c-type cytochrome (MNXM230; metacycM:Cytochromes-C-Oxidized), C34H32FeN4O4S2*2, charge -1, SMILES [*]SC(C)C1=C(C)C2=CC3=C(C(C)S[*])C(C)=C4C=C5C(C)=C(CCC(=O)[O-])C6=[N+]5[Fe-]5(N7C(=CC1=[N+]25)C(C)=C(CCC(=O)[O-])C7=C6)N43
- H(+) (MNXM1; mnx:PROTON), H, charge 1, SMILES [H+]
- 3-dehydro-alpha,alpha-trehalose (MNXM36576; chebi:55511), C12H20O11, charge 0, SMILES O=C1[C@@H](O)[C@@H](O[C@H]2O[C@H](CO)[C@@H](O)[C@H](O)[C@H]2O)O[C@H](CO)[C@H]1O
- a reduced c-type cytochrome (MNXM731959; metacycM:Cytochromes-C-Reduced), C34H32FeN4O4S2*2, charge -2, SMILES [*]SC(C)C1=C(C)C2=CC3=C(C(C)S[*])C(C)=C4C=C5C(C)=C(CCC(=O)[O-])C6=[N+]5[Fe-2]5(N7C(=CC1=[N+]25)C(C)=C(CCC(=O)[O-])C7=C6)N43
EC numbers: 1.1.2.11 (glucoside 3-dehydrogenase (cytochrome c))

The same reaction in each source database:
- MetaCyc RXN-22802: alpha,alpha-trehalose + 2 an oxidized c-type cytochrome => 3'-dehydro-alpha,alpha-trehalose + 2 a reduced c-type cytochrome + 2 H+
